JWS Online model odendaal2 (part 2 of 2)

vcpt2C8 C8AcylCarMAT = C8AcylCoAMAT

contactSiteCPT * sfcpt2C8 * Vcpt2 * (-(pfC8AcylCoA * C8AcylCoAMAT * CarMAT / (Keqcpt2C8 * Kmcpt2C8AcylCarMAT * Kmcpt2CoAMAT)) + pfC8AcylCar * C8AcylCarMAT * CoAMAT / (Kmcpt2C8AcylCarMAT * Kmcpt2CoAMAT)) / ((1 + pfC10AcylCar * C10AcylCarMAT / Kmcpt2C10AcylCarMAT + pfC10AcylCoA * C10AcylCoAMAT / Kmcpt2C10AcylCoAMAT + pfC12AcylCar * C12AcylCarMAT / Kmcpt2C12AcylCarMAT + pfC12AcylCoA * C12AcylCoAMAT / Kmcpt2C12AcylCoAMAT + pfC14AcylCar * C14AcylCarMAT / Kmcpt2C14AcylCarMAT + pfC14AcylCoA * C14AcylCoAMAT / Kmcpt2C14AcylCoAMAT + pfC16AcylCar * C16AcylCarMAT / Kmcpt2C16AcylCarMAT + pfC16AcylCoA * C16AcylCoAMAT / Kmcpt2C16AcylCoAMAT + pfC4AcylCar * C4AcylCarMAT / Kmcpt2C4AcylCarMAT + pfC4AcylCoA * C4AcylCoAMAT / Kmcpt2C4AcylCoAMAT + pfC6AcylCar * C6AcylCarMAT / Kmcpt2C6AcylCarMAT + pfC6AcylCoA * C6AcylCoAMAT / Kmcpt2C6AcylCoAMAT + pfC8AcylCar * C8AcylCarMAT / Kmcpt2C8AcylCarMAT + pfC8AcylCoA * C8AcylCoAMAT / Kmcpt2C8AcylCoAMAT) * (1 + CarMAT / Kicpt2CarMAT + CoAMAT / Kmcpt2CoAMAT))
vcratC10 C10AcylCoAMAT = C10AcylCarMAT

sfcratC10 * Vcrat * (C10AcylCoAMAT * CarMAT / (KmcratC10AcylCoAMAT * KmcratCarMAT * pfC10AcylCoA) - C10AcylCarMAT * CoAMAT / (KeqcratC10 * KmcratC10AcylCoAMAT * KmcratCarMAT * pfC10AcylCar)) / ((1 + C2AcylCarMAT / (KmcratC2AcylCarMAT * pfC2AcylCar) + C2AcylCoAMAT / (KmcratC2AcylCoAMAT * pfC2AcylCoA) + C10AcylCarMAT / (KmcratC10AcylCarMAT * pfC10AcylCar) + C10AcylCoAMAT / (KmcratC10AcylCoAMAT * pfC10AcylCoA) + C12AcylCoAMAT / (Ki1cratC12AcylCoAMAT * pfC12AcylCoA) + C14AcylCoAMAT / (Ki1cratC14AcylCoAMAT * pfC14AcylCoA) + C16AcylCoAMAT / (Ki1cratC16AcylCoAMAT * pfC16AcylCoA) + C4AcylCarMAT / (KmcratC4AcylCarMAT * pfC4AcylCar) + C4AcylCoAMAT / (KmcratC4AcylCoAMAT * pfC4AcylCoA) + C6AcylCarMAT / (KmcratC6AcylCarMAT * pfC6AcylCar) + C6AcylCoAMAT / (KmcratC6AcylCoAMAT * pfC6AcylCoA) + C8AcylCarMAT / (KmcratC8AcylCarMAT * pfC8AcylCar) + C8AcylCoAMAT / (KmcratC8AcylCoAMAT * pfC8AcylCoA)) * (1 + C10AcylCoAMAT / (Ki2cratC10AcylCoAMAT * pfC10AcylCoA) + C12AcylCoAMAT / (Ki2cratC12AcylCoAMAT * pfC12AcylCoA) + C14AcylCoAMAT / (Ki2cratC14AcylCoAMAT * pfC14AcylCoA) + C16AcylCoAMAT / (Ki2cratC16AcylCoAMAT * pfC16AcylCoA) + CarMAT / KmcratCarMAT + CoAMAT / KmcratCoAMAT))
vcratC4 C4AcylCoAMAT = C4AcylCarMAT

sfcratC4 * Vcrat * (C4AcylCoAMAT * CarMAT / (KmcratC4AcylCoAMAT * KmcratCarMAT * pfC4AcylCoA) - C4AcylCarMAT * CoAMAT / (KeqcratC4 * KmcratC4AcylCoAMAT * KmcratCarMAT * pfC4AcylCar)) / ((1 + C2AcylCarMAT / (KmcratC2AcylCarMAT * pfC2AcylCar) + C2AcylCoAMAT / (KmcratC2AcylCoAMAT * pfC2AcylCoA) + C10AcylCarMAT / (KmcratC10AcylCarMAT * pfC10AcylCar) + C10AcylCoAMAT / (KmcratC10AcylCoAMAT * pfC10AcylCoA) + C12AcylCoAMAT / (Ki1cratC12AcylCoAMAT * pfC12AcylCoA) + C14AcylCoAMAT / (Ki1cratC14AcylCoAMAT * pfC14AcylCoA) + C16AcylCoAMAT / (Ki1cratC16AcylCoAMAT * pfC16AcylCoA) + C4AcylCarMAT / (KmcratC4AcylCarMAT * pfC4AcylCar) + C4AcylCoAMAT / (KmcratC4AcylCoAMAT * pfC4AcylCoA) + C6AcylCarMAT / (KmcratC6AcylCarMAT * pfC6AcylCar) + C6AcylCoAMAT / (KmcratC6AcylCoAMAT * pfC6AcylCoA) + C8AcylCarMAT / (KmcratC8AcylCarMAT * pfC8AcylCar) + C8AcylCoAMAT / (KmcratC8AcylCoAMAT * pfC8AcylCoA)) * (1 + C10AcylCoAMAT / (Ki2cratC10AcylCoAMAT * pfC10AcylCoA) + C12AcylCoAMAT / (Ki2cratC12AcylCoAMAT * pfC12AcylCoA) + C14AcylCoAMAT / (Ki2cratC14AcylCoAMAT * pfC14AcylCoA) + C16AcylCoAMAT / (Ki2cratC16AcylCoAMAT * pfC16AcylCoA) + CarMAT / KmcratCarMAT + CoAMAT / KmcratCoAMAT))
vcratC6 C6AcylCoAMAT = C6AcylCarMAT

sfcratC6 * Vcrat * (C6AcylCoAMAT * CarMAT / (KmcratC6AcylCoAMAT * KmcratCarMAT * pfC6AcylCoA) - C6AcylCarMAT * CoAMAT / (KeqcratC6 * KmcratC6AcylCoAMAT * KmcratCarMAT * pfC6AcylCar)) / ((1 + C2AcylCarMAT / (KmcratC2AcylCarMAT * pfC2AcylCar) + C2AcylCoAMAT / (KmcratC2AcylCoAMAT * pfC2AcylCoA) + C10AcylCarMAT / (KmcratC10AcylCarMAT * pfC10AcylCar) + C10AcylCoAMAT / (KmcratC10AcylCoAMAT * pfC10AcylCoA) + C12AcylCoAMAT / (Ki1cratC12AcylCoAMAT * pfC12AcylCoA) + C14AcylCoAMAT / (Ki1cratC14AcylCoAMAT * pfC14AcylCoA) + C16AcylCoAMAT / (Ki1cratC16AcylCoAMAT * pfC16AcylCoA) + C4AcylCarMAT / (KmcratC4AcylCarMAT * pfC4AcylCar) + C4AcylCoAMAT / (KmcratC4AcylCoAMAT * pfC4AcylCoA) + C6AcylCarMAT / (KmcratC6AcylCarMAT * pfC6AcylCar) + C6AcylCoAMAT / (KmcratC6AcylCoAMAT * pfC6AcylCoA) + C8AcylCarMAT / (KmcratC8AcylCarMAT * pfC8AcylCar) + C8AcylCoAMAT / (KmcratC8AcylCoAMAT * pfC8AcylCoA)) * (1 + C10AcylCoAMAT / (Ki2cratC10AcylCoAMAT * pfC10AcylCoA) + C12AcylCoAMAT / (Ki2cratC12AcylCoAMAT * pfC12AcylCoA) + C14AcylCoAMAT / (Ki2cratC14AcylCoAMAT * pfC14AcylCoA) + C16AcylCoAMAT / (Ki2cratC16AcylCoAMAT * pfC16AcylCoA) + CarMAT / KmcratCarMAT + CoAMAT / KmcratCoAMAT))
vcratC8 C8AcylCoAMAT = C8AcylCarMAT

sfcratC8 * Vcrat * (C8AcylCoAMAT * CarMAT / (KmcratC8AcylCoAMAT * KmcratCarMAT * pfC8AcylCoA) - C8AcylCarMAT * CoAMAT / (KeqcratC8 * KmcratC8AcylCoAMAT * KmcratCarMAT * pfC8AcylCar)) / ((1 + C2AcylCarMAT / (KmcratC2AcylCarMAT * pfC2AcylCar) + C2AcylCoAMAT / (KmcratC2AcylCoAMAT * pfC2AcylCoA) + C10AcylCarMAT / (KmcratC10AcylCarMAT * pfC10AcylCar) + C10AcylCoAMAT / (KmcratC10AcylCoAMAT * pfC10AcylCoA) + C12AcylCoAMAT / (Ki1cratC12AcylCoAMAT * pfC12AcylCoA) + C14AcylCoAMAT / (Ki1cratC14AcylCoAMAT * pfC14AcylCoA) + C16AcylCoAMAT / (Ki1cratC16AcylCoAMAT * pfC16AcylCoA) + C4AcylCarMAT / (KmcratC4AcylCarMAT * pfC4AcylCar) + C4AcylCoAMAT / (KmcratC4AcylCoAMAT * pfC4AcylCoA) + C6AcylCarMAT / (KmcratC6AcylCarMAT * pfC6AcylCar) + C6AcylCoAMAT / (KmcratC6AcylCoAMAT * pfC6AcylCoA) + C8AcylCarMAT / (KmcratC8AcylCarMAT * pfC8AcylCar) + C8AcylCoAMAT / (KmcratC8AcylCoAMAT * pfC8AcylCoA)) * (1 + C10AcylCoAMAT / (Ki2cratC10AcylCoAMAT * pfC10AcylCoA) + C12AcylCoAMAT / (Ki2cratC12AcylCoAMAT * pfC12AcylCoA) + C14AcylCoAMAT / (Ki2cratC14AcylCoAMAT * pfC14AcylCoA) + C16AcylCoAMAT / (Ki2cratC16AcylCoAMAT * pfC16AcylCoA) + CarMAT / KmcratCarMAT + CoAMAT / KmcratCoAMAT))
vcrotC10 C10EnoylCoAMAT = C10HydroxyacylCoAMAT

sfcrotC10 * Vcrot * (C10EnoylCoAMAT / (KmcrotC10EnoylCoAMAT * pfC10EnoylCoA) - C10HydroxyacylCoAMAT / (KeqcrotC10 * KmcrotC10EnoylCoAMAT * pfC10HydroxyacylCoA)) / (1 + C10EnoylCoAMAT / (KmcrotC10EnoylCoAMAT * pfC10EnoylCoA) + C10HydroxyacylCoAMAT / (KmcrotC10HydroxyacylCoAMAT * pfC10HydroxyacylCoA) + C12EnoylCoAMAT / (KmcrotC12EnoylCoAMAT * pfC12EnoylCoA) + C12HydroxyacylCoAMAT / (KmcrotC12HydroxyacylCoAMAT * pfC12HydroxyacylCoA) + C14EnoylCoAMAT / (KmcrotC14EnoylCoAMAT * pfC14EnoylCoA) + C14HydroxyacylCoAMAT / (KmcrotC14HydroxyacylCoAMAT * pfC14HydroxyacylCoA) + C16EnoylCoAMAT / (KmcrotC16EnoylCoAMAT * pfC16EnoylCoA) + C16HydroxyacylCoAMAT / (KmcrotC16HydroxyacylCoAMAT * pfC16HydroxyacylCoA) + C4EnoylCoAMAT / (KmcrotC4EnoylCoAMAT * pfC4EnoylCoA) + C4HydroxyacylCoAMAT / (KmcrotC4HydroxyacylCoAMAT * pfC4HydroxyacylCoA) + C4KetoacylCoAMAT / (KicrotC4KetoacylCoA * pfC4KetoacylCoA) + C6EnoylCoAMAT / (KmcrotC6EnoylCoAMAT * pfC6EnoylCoA) + C6HydroxyacylCoAMAT / (KmcrotC6HydroxyacylCoAMAT * pfC6HydroxyacylCoA) + C8EnoylCoAMAT / (KmcrotC8EnoylCoAMAT * pfC8EnoylCoA) + C8HydroxyacylCoAMAT / (KmcrotC8HydroxyacylCoAMAT * pfC8HydroxyacylCoA))
vcrotC12 C12EnoylCoAMAT = C12HydroxyacylCoAMAT

sfcrotC12 * Vcrot * (C12EnoylCoAMAT / (KmcrotC12EnoylCoAMAT * pfC12EnoylCoA) - C12HydroxyacylCoAMAT / (KeqcrotC12 * KmcrotC12EnoylCoAMAT * pfC12HydroxyacylCoA)) / (1 + C10EnoylCoAMAT / (KmcrotC10EnoylCoAMAT * pfC10EnoylCoA) + C10HydroxyacylCoAMAT / (KmcrotC10HydroxyacylCoAMAT * pfC10HydroxyacylCoA) + C12EnoylCoAMAT / (KmcrotC12EnoylCoAMAT * pfC12EnoylCoA) + C12HydroxyacylCoAMAT / (KmcrotC12HydroxyacylCoAMAT * pfC12HydroxyacylCoA) + C14EnoylCoAMAT / (KmcrotC14EnoylCoAMAT * pfC14EnoylCoA) + C14HydroxyacylCoAMAT / (KmcrotC14HydroxyacylCoAMAT * pfC14HydroxyacylCoA) + C16EnoylCoAMAT / (KmcrotC16EnoylCoAMAT * pfC16EnoylCoA) + C16HydroxyacylCoAMAT / (KmcrotC16HydroxyacylCoAMAT * pfC16HydroxyacylCoA) + C4EnoylCoAMAT / (KmcrotC4EnoylCoAMAT * pfC4EnoylCoA) + C4HydroxyacylCoAMAT / (KmcrotC4HydroxyacylCoAMAT * pfC4HydroxyacylCoA) + C4KetoacylCoAMAT / (KicrotC4KetoacylCoA * pfC4KetoacylCoA) + C6EnoylCoAMAT / (KmcrotC6EnoylCoAMAT * pfC6EnoylCoA) + C6HydroxyacylCoAMAT / (KmcrotC6HydroxyacylCoAMAT * pfC6HydroxyacylCoA) + C8EnoylCoAMAT / (KmcrotC8EnoylCoAMAT * pfC8EnoylCoA) + C8HydroxyacylCoAMAT / (KmcrotC8HydroxyacylCoAMAT * pfC8HydroxyacylCoA))
vcrotC14 C14EnoylCoAMAT = C14HydroxyacylCoAMAT

sfcrotC14 * Vcrot * (C14EnoylCoAMAT / (KmcrotC14EnoylCoAMAT * pfC14EnoylCoA) - C14HydroxyacylCoAMAT / (KeqcrotC14 * KmcrotC14EnoylCoAMAT * pfC14HydroxyacylCoA)) / (1 + C10EnoylCoAMAT / (KmcrotC10EnoylCoAMAT * pfC10EnoylCoA) + C10HydroxyacylCoAMAT / (KmcrotC10HydroxyacylCoAMAT * pfC10HydroxyacylCoA) + C12EnoylCoAMAT / (KmcrotC12EnoylCoAMAT * pfC12EnoylCoA) + C12HydroxyacylCoAMAT / (KmcrotC12HydroxyacylCoAMAT * pfC12HydroxyacylCoA) + C14EnoylCoAMAT / (KmcrotC14EnoylCoAMAT * pfC14EnoylCoA) + C14HydroxyacylCoAMAT / (KmcrotC14HydroxyacylCoAMAT * pfC14HydroxyacylCoA) + C16EnoylCoAMAT / (KmcrotC16EnoylCoAMAT * pfC16EnoylCoA) + C16HydroxyacylCoAMAT / (KmcrotC16HydroxyacylCoAMAT * pfC16HydroxyacylCoA) + C4EnoylCoAMAT / (KmcrotC4EnoylCoAMAT * pfC4EnoylCoA) + C4HydroxyacylCoAMAT / (KmcrotC4HydroxyacylCoAMAT * pfC4HydroxyacylCoA) + C4KetoacylCoAMAT / (KicrotC4KetoacylCoA * pfC4KetoacylCoA) + C6EnoylCoAMAT / (KmcrotC6EnoylCoAMAT * pfC6EnoylCoA) + C6HydroxyacylCoAMAT / (KmcrotC6HydroxyacylCoAMAT * pfC6HydroxyacylCoA) + C8EnoylCoAMAT / (KmcrotC8EnoylCoAMAT * pfC8EnoylCoA) + C8HydroxyacylCoAMAT / (KmcrotC8HydroxyacylCoAMAT * pfC8HydroxyacylCoA))
vcrotC16 C16EnoylCoAMAT = C16HydroxyacylCoAMAT

sfcrotC16 * Vcrot * (C16EnoylCoAMAT / (KmcrotC16EnoylCoAMAT * pfC16EnoylCoA) - C16HydroxyacylCoAMAT / (KeqcrotC16 * KmcrotC16EnoylCoAMAT * pfC16HydroxyacylCoA)) / (1 + C10EnoylCoAMAT / (KmcrotC10EnoylCoAMAT * pfC10EnoylCoA) + C10HydroxyacylCoAMAT / (KmcrotC10HydroxyacylCoAMAT * pfC10HydroxyacylCoA) + C12EnoylCoAMAT / (KmcrotC12EnoylCoAMAT * pfC12EnoylCoA) + C12HydroxyacylCoAMAT / (KmcrotC12HydroxyacylCoAMAT * pfC12HydroxyacylCoA) + C14EnoylCoAMAT / (KmcrotC14EnoylCoAMAT * pfC14EnoylCoA) + C14HydroxyacylCoAMAT / (KmcrotC14HydroxyacylCoAMAT * pfC14HydroxyacylCoA) + C16EnoylCoAMAT / (KmcrotC16EnoylCoAMAT * pfC16EnoylCoA) + C16HydroxyacylCoAMAT / (KmcrotC16HydroxyacylCoAMAT * pfC16HydroxyacylCoA) + C4EnoylCoAMAT / (KmcrotC4EnoylCoAMAT * pfC4EnoylCoA) + C4HydroxyacylCoAMAT / (KmcrotC4HydroxyacylCoAMAT * pfC4HydroxyacylCoA) + C4KetoacylCoAMAT / (KicrotC4KetoacylCoA * pfC4KetoacylCoA) + C6EnoylCoAMAT / (KmcrotC6EnoylCoAMAT * pfC6EnoylCoA) + C6HydroxyacylCoAMAT / (KmcrotC6HydroxyacylCoAMAT * pfC6HydroxyacylCoA) + C8EnoylCoAMAT / (KmcrotC8EnoylCoAMAT * pfC8EnoylCoA) + C8HydroxyacylCoAMAT / (KmcrotC8HydroxyacylCoAMAT * pfC8HydroxyacylCoA))
vcrotC4 C4EnoylCoAMAT = C4HydroxyacylCoAMAT

sfcrotC4 * Vcrot * (C4EnoylCoAMAT / (KmcrotC4EnoylCoAMAT * pfC4EnoylCoA) - C4HydroxyacylCoAMAT / (KeqcrotC4 * KmcrotC4EnoylCoAMAT * pfC4HydroxyacylCoA)) / (1 + C10EnoylCoAMAT / (KmcrotC10EnoylCoAMAT * pfC10EnoylCoA) + C10HydroxyacylCoAMAT / (KmcrotC10HydroxyacylCoAMAT * pfC10HydroxyacylCoA) + C12EnoylCoAMAT / (KmcrotC12EnoylCoAMAT * pfC12EnoylCoA) + C12HydroxyacylCoAMAT / (KmcrotC12HydroxyacylCoAMAT * pfC12HydroxyacylCoA) + C14EnoylCoAMAT / (KmcrotC14EnoylCoAMAT * pfC14EnoylCoA) + C14HydroxyacylCoAMAT / (KmcrotC14HydroxyacylCoAMAT * pfC14HydroxyacylCoA) + C16EnoylCoAMAT / (KmcrotC16EnoylCoAMAT * pfC16EnoylCoA) + C16HydroxyacylCoAMAT / (KmcrotC16HydroxyacylCoAMAT * pfC16HydroxyacylCoA) + C4EnoylCoAMAT / (KmcrotC4EnoylCoAMAT * pfC4EnoylCoA) + C4HydroxyacylCoAMAT / (KmcrotC4HydroxyacylCoAMAT * pfC4HydroxyacylCoA) + C4KetoacylCoAMAT / (KicrotC4KetoacylCoA * pfC4KetoacylCoA) + C6EnoylCoAMAT / (KmcrotC6EnoylCoAMAT * pfC6EnoylCoA) + C6HydroxyacylCoAMAT / (KmcrotC6HydroxyacylCoAMAT * pfC6HydroxyacylCoA) + C8EnoylCoAMAT / (KmcrotC8EnoylCoAMAT * pfC8EnoylCoA) + C8HydroxyacylCoAMAT / (KmcrotC8HydroxyacylCoAMAT * pfC8HydroxyacylCoA))
vcrotC6 C6EnoylCoAMAT = C6HydroxyacylCoAMAT

sfcrotC6 * Vcrot * (C6EnoylCoAMAT / (KmcrotC6EnoylCoAMAT * pfC6EnoylCoA) - C6HydroxyacylCoAMAT / (KeqcrotC6 * KmcrotC6EnoylCoAMAT * pfC6HydroxyacylCoA)) / (1 + C10EnoylCoAMAT / (KmcrotC10EnoylCoAMAT * pfC10EnoylCoA) + C10HydroxyacylCoAMAT / (KmcrotC10HydroxyacylCoAMAT * pfC10HydroxyacylCoA) + C12EnoylCoAMAT / (KmcrotC12EnoylCoAMAT * pfC12EnoylCoA) + C12HydroxyacylCoAMAT / (KmcrotC12HydroxyacylCoAMAT * pfC12HydroxyacylCoA) + C14EnoylCoAMAT / (KmcrotC14EnoylCoAMAT * pfC14EnoylCoA) + C14HydroxyacylCoAMAT / (KmcrotC14HydroxyacylCoAMAT * pfC14HydroxyacylCoA) + C16EnoylCoAMAT / (KmcrotC16EnoylCoAMAT * pfC16EnoylCoA) + C16HydroxyacylCoAMAT / (KmcrotC16HydroxyacylCoAMAT * pfC16HydroxyacylCoA) + C4EnoylCoAMAT / (KmcrotC4EnoylCoAMAT * pfC4EnoylCoA) + C4HydroxyacylCoAMAT / (KmcrotC4HydroxyacylCoAMAT * pfC4HydroxyacylCoA) + C4KetoacylCoAMAT / (KicrotC4KetoacylCoA * pfC4KetoacylCoA) + C6EnoylCoAMAT / (KmcrotC6EnoylCoAMAT * pfC6EnoylCoA) + C6HydroxyacylCoAMAT / (KmcrotC6HydroxyacylCoAMAT * pfC6HydroxyacylCoA) + C8EnoylCoAMAT / (KmcrotC8EnoylCoAMAT * pfC8EnoylCoA) + C8HydroxyacylCoAMAT / (KmcrotC8HydroxyacylCoAMAT * pfC8HydroxyacylCoA))
vcrotC8 C8EnoylCoAMAT = C8HydroxyacylCoAMAT

sfcrotC8 * Vcrot * (C8EnoylCoAMAT / (KmcrotC8EnoylCoAMAT * pfC8EnoylCoA) - C8HydroxyacylCoAMAT / (KeqcrotC8 * KmcrotC8EnoylCoAMAT * pfC8HydroxyacylCoA)) / (1 + C10EnoylCoAMAT / (KmcrotC10EnoylCoAMAT * pfC10EnoylCoA) + C10HydroxyacylCoAMAT / (KmcrotC10HydroxyacylCoAMAT * pfC10HydroxyacylCoA) + C12EnoylCoAMAT / (KmcrotC12EnoylCoAMAT * pfC12EnoylCoA) + C12HydroxyacylCoAMAT / (KmcrotC12HydroxyacylCoAMAT * pfC12HydroxyacylCoA) + C14EnoylCoAMAT / (KmcrotC14EnoylCoAMAT * pfC14EnoylCoA) + C14HydroxyacylCoAMAT / (KmcrotC14HydroxyacylCoAMAT * pfC14HydroxyacylCoA) + C16EnoylCoAMAT / (KmcrotC16EnoylCoAMAT * pfC16EnoylCoA) + C16HydroxyacylCoAMAT / (KmcrotC16HydroxyacylCoAMAT * pfC16HydroxyacylCoA) + C4EnoylCoAMAT / (KmcrotC4EnoylCoAMAT * pfC4EnoylCoA) + C4HydroxyacylCoAMAT / (KmcrotC4HydroxyacylCoAMAT * pfC4HydroxyacylCoA) + C4KetoacylCoAMAT / (KicrotC4KetoacylCoA * pfC4KetoacylCoA) + C6EnoylCoAMAT / (KmcrotC6EnoylCoAMAT * pfC6EnoylCoA) + C6HydroxyacylCoAMAT / (KmcrotC6HydroxyacylCoAMAT * pfC6HydroxyacylCoA) + C8EnoylCoAMAT / (KmcrotC8EnoylCoAMAT * pfC8EnoylCoA) + C8HydroxyacylCoAMAT / (KmcrotC8HydroxyacylCoAMAT * pfC8HydroxyacylCoA))
vmcadC10 C10AcylCoAMAT = C10EnoylCoAMAT

sfmcadC10 * Vmcad * (ETFoxVSred * ETFtMAT * C10AcylCoAMAT / ((1 + ETFoxVSred) * KmmcadC10AcylCoAMAT * KmmcadETFox * pfC10AcylCoA) - ETFtMAT * C10EnoylCoAMAT / ((1 + ETFoxVSred) * KeqmcadC10 * KmmcadC10AcylCoAMAT * KmmcadETFox * pfC10EnoylCoA)) / ((1 + ETFoxVSred * ETFtMAT / ((1 + ETFoxVSred) * KmmcadETFox) + ETFtMAT / ((1 + ETFoxVSred) * KmmcadETFred)) * (1 + C10AcylCoAMAT / (KmmcadC10AcylCoAMAT * pfC10AcylCoA) + C10EnoylCoAMAT / (KmmcadC10EnoylCoAMAT * pfC10EnoylCoA) + C12AcylCoAMAT / (KmmcadC12AcylCoAMAT * pfC12AcylCoA) + C12EnoylCoAMAT / (KmmcadC12EnoylCoAMAT * pfC12EnoylCoA) + C14AcylCoAMAT / (KmmcadC14AcylCoAMAT * pfC14AcylCoA) + C14EnoylCoAMAT / (KmmcadC14EnoylCoAMAT * pfC14EnoylCoA) + C16AcylCoAMAT / (KmmcadC16AcylCoAMAT * pfC16AcylCoA) + C16EnoylCoAMAT / (KmmcadC16EnoylCoAMAT * pfC16EnoylCoA) + C4AcylCoAMAT / (KmmcadC4AcylCoAMAT * pfC4AcylCoA) + C4EnoylCoAMAT / (KmmcadC4EnoylCoAMAT * pfC4EnoylCoA) + C6AcylCoAMAT / (KmmcadC6AcylCoAMAT * pfC6AcylCoA) + C6EnoylCoAMAT / (KmmcadC6EnoylCoAMAT * pfC6EnoylCoA) + C8AcylCoAMAT / (KmmcadC8AcylCoAMAT * pfC8AcylCoA) + C8EnoylCoAMAT / (KmmcadC8EnoylCoAMAT * pfC8EnoylCoA)))
vmcadC12 C12AcylCoAMAT = C12EnoylCoAMAT

sfmcadC12 * Vmcad * (ETFoxVSred * ETFtMAT * C12AcylCoAMAT / ((1 + ETFoxVSred) * KmmcadC12AcylCoAMAT * KmmcadETFox * pfC12AcylCoA) - ETFtMAT * C12EnoylCoAMAT / ((1 + ETFoxVSred) * KeqmcadC12 * KmmcadC12AcylCoAMAT * KmmcadETFox * pfC12EnoylCoA)) / ((1 + ETFoxVSred * ETFtMAT / ((1 + ETFoxVSred) * KmmcadETFox) + ETFtMAT / ((1 + ETFoxVSred) * KmmcadETFred)) * (1 + C10AcylCoAMAT / (KmmcadC10AcylCoAMAT * pfC10AcylCoA) + C10EnoylCoAMAT / (KmmcadC10EnoylCoAMAT * pfC10EnoylCoA) + C12AcylCoAMAT / (KmmcadC12AcylCoAMAT * pfC12AcylCoA) + C12EnoylCoAMAT / (KmmcadC12EnoylCoAMAT * pfC12EnoylCoA) + C14AcylCoAMAT / (KmmcadC14AcylCoAMAT * pfC14AcylCoA) + C14EnoylCoAMAT / (KmmcadC14EnoylCoAMAT * pfC14EnoylCoA) + C16AcylCoAMAT / (KmmcadC16AcylCoAMAT * pfC16AcylCoA) + C16EnoylCoAMAT / (KmmcadC16EnoylCoAMAT * pfC16EnoylCoA) + C4AcylCoAMAT / (KmmcadC4AcylCoAMAT * pfC4AcylCoA) + C4EnoylCoAMAT / (KmmcadC4EnoylCoAMAT * pfC4EnoylCoA) + C6AcylCoAMAT / (KmmcadC6AcylCoAMAT * pfC6AcylCoA) + C6EnoylCoAMAT / (KmmcadC6EnoylCoAMAT * pfC6EnoylCoA) + C8AcylCoAMAT / (KmmcadC8AcylCoAMAT * pfC8AcylCoA) + C8EnoylCoAMAT / (KmmcadC8EnoylCoAMAT * pfC8EnoylCoA)))
vmcadC14 C14AcylCoAMAT = C14EnoylCoAMAT

sfmcadC14 * Vmcad * (ETFoxVSred * ETFtMAT * C14AcylCoAMAT / ((1 + ETFoxVSred) * KmmcadC14AcylCoAMAT * KmmcadETFox * pfC14AcylCoA) - ETFtMAT * C14EnoylCoAMAT / ((1 + ETFoxVSred) * KeqmcadC14 * KmmcadC14AcylCoAMAT * KmmcadETFox * pfC14EnoylCoA)) / ((1 + ETFoxVSred * ETFtMAT / ((1 + ETFoxVSred) * KmmcadETFox) + ETFtMAT / ((1 + ETFoxVSred) * KmmcadETFred)) * (1 + C10AcylCoAMAT / (KmmcadC10AcylCoAMAT * pfC10AcylCoA) + C10EnoylCoAMAT / (KmmcadC10EnoylCoAMAT * pfC10EnoylCoA) + C12AcylCoAMAT / (KmmcadC12AcylCoAMAT * pfC12AcylCoA) + C12EnoylCoAMAT / (KmmcadC12EnoylCoAMAT * pfC12EnoylCoA) + C14AcylCoAMAT / (KmmcadC14AcylCoAMAT * pfC14AcylCoA) + C14EnoylCoAMAT / (KmmcadC14EnoylCoAMAT * pfC14EnoylCoA) + C16AcylCoAMAT / (KmmcadC16AcylCoAMAT * pfC16AcylCoA) + C16EnoylCoAMAT / (KmmcadC16EnoylCoAMAT * pfC16EnoylCoA) + C4AcylCoAMAT / (KmmcadC4AcylCoAMAT * pfC4AcylCoA) + C4EnoylCoAMAT / (KmmcadC4EnoylCoAMAT * pfC4EnoylCoA) + C6AcylCoAMAT / (KmmcadC6AcylCoAMAT * pfC6AcylCoA) + C6EnoylCoAMAT / (KmmcadC6EnoylCoAMAT * pfC6EnoylCoA) + C8AcylCoAMAT / (KmmcadC8AcylCoAMAT * pfC8AcylCoA) + C8EnoylCoAMAT / (KmmcadC8EnoylCoAMAT * pfC8EnoylCoA)))
vmcadC16 C16AcylCoAMAT = C16EnoylCoAMAT

sfmcadC16 * Vmcad * (ETFoxVSred * ETFtMAT * C16AcylCoAMAT / ((1 + ETFoxVSred) * KmmcadC16AcylCoAMAT * KmmcadETFox * pfC16AcylCoA) - ETFtMAT * C16EnoylCoAMAT / ((1 + ETFoxVSred) * KeqmcadC16 * KmmcadC16AcylCoAMAT * KmmcadETFox * pfC16EnoylCoA)) / ((1 + ETFoxVSred * ETFtMAT / ((1 + ETFoxVSred) * KmmcadETFox) + ETFtMAT / ((1 + ETFoxVSred) * KmmcadETFred)) * (1 + C10AcylCoAMAT / (KmmcadC10AcylCoAMAT * pfC10AcylCoA) + C10EnoylCoAMAT / (KmmcadC10EnoylCoAMAT * pfC10EnoylCoA) + C12AcylCoAMAT / (KmmcadC12AcylCoAMAT * pfC12AcylCoA) + C12EnoylCoAMAT / (KmmcadC12EnoylCoAMAT * pfC12EnoylCoA) + C14AcylCoAMAT / (KmmcadC14AcylCoAMAT * pfC14AcylCoA) + C14EnoylCoAMAT / (KmmcadC14EnoylCoAMAT * pfC14EnoylCoA) + C16AcylCoAMAT / (KmmcadC16AcylCoAMAT * pfC16AcylCoA) + C16EnoylCoAMAT / (KmmcadC16EnoylCoAMAT * pfC16EnoylCoA) + C4AcylCoAMAT / (KmmcadC4AcylCoAMAT * pfC4AcylCoA) + C4EnoylCoAMAT / (KmmcadC4EnoylCoAMAT * pfC4EnoylCoA) + C6AcylCoAMAT / (KmmcadC6AcylCoAMAT * pfC6AcylCoA) + C6EnoylCoAMAT / (KmmcadC6EnoylCoAMAT * pfC6EnoylCoA) + C8AcylCoAMAT / (KmmcadC8AcylCoAMAT * pfC8AcylCoA) + C8EnoylCoAMAT / (KmmcadC8EnoylCoAMAT * pfC8EnoylCoA)))
vmcadC4 C4AcylCoAMAT = C4EnoylCoAMAT

sfmcadC4 * Vmcad * (ETFoxVSred * ETFtMAT * C4AcylCoAMAT / ((1 + ETFoxVSred) * KmmcadC4AcylCoAMAT * KmmcadETFox * pfC4AcylCoA) - ETFtMAT * C4EnoylCoAMAT / ((1 + ETFoxVSred) * KeqmcadC4 * KmmcadC4AcylCoAMAT * KmmcadETFox * pfC4EnoylCoA)) / ((1 + ETFoxVSred * ETFtMAT / ((1 + ETFoxVSred) * KmmcadETFox) + ETFtMAT / ((1 + ETFoxVSred) * KmmcadETFred)) * (1 + C10AcylCoAMAT / (KmmcadC10AcylCoAMAT * pfC10AcylCoA) + C10EnoylCoAMAT / (KmmcadC10EnoylCoAMAT * pfC10EnoylCoA) + C12AcylCoAMAT / (KmmcadC12AcylCoAMAT * pfC12AcylCoA) + C12EnoylCoAMAT / (KmmcadC12EnoylCoAMAT * pfC12EnoylCoA) + C14AcylCoAMAT / (KmmcadC14AcylCoAMAT * pfC14AcylCoA) + C14EnoylCoAMAT / (KmmcadC14EnoylCoAMAT * pfC14EnoylCoA) + C16AcylCoAMAT / (KmmcadC16AcylCoAMAT * pfC16AcylCoA) + C16EnoylCoAMAT / (KmmcadC16EnoylCoAMAT * pfC16EnoylCoA) + C4AcylCoAMAT / (KmmcadC4AcylCoAMAT * pfC4AcylCoA) + C4EnoylCoAMAT / (KmmcadC4EnoylCoAMAT * pfC4EnoylCoA) + C6AcylCoAMAT / (KmmcadC6AcylCoAMAT * pfC6AcylCoA) + C6EnoylCoAMAT / (KmmcadC6EnoylCoAMAT * pfC6EnoylCoA) + C8AcylCoAMAT / (KmmcadC8AcylCoAMAT * pfC8AcylCoA) + C8EnoylCoAMAT / (KmmcadC8EnoylCoAMAT * pfC8EnoylCoA)))
vmcadC6 C6AcylCoAMAT = C6EnoylCoAMAT

sfmcadC6 * Vmcad * (ETFoxVSred * ETFtMAT * C6AcylCoAMAT / ((1 + ETFoxVSred) * KmmcadC6AcylCoAMAT * KmmcadETFox * pfC6AcylCoA) - ETFtMAT * C6EnoylCoAMAT / ((1 + ETFoxVSred) * KeqmcadC6 * KmmcadC6AcylCoAMAT * KmmcadETFox * pfC6EnoylCoA)) / ((1 + ETFoxVSred * ETFtMAT / ((1 + ETFoxVSred) * KmmcadETFox) + ETFtMAT / ((1 + ETFoxVSred) * KmmcadETFred)) * (1 + C10AcylCoAMAT / (KmmcadC10AcylCoAMAT * pfC10AcylCoA) + C10EnoylCoAMAT / (KmmcadC10EnoylCoAMAT * pfC10EnoylCoA) + C12AcylCoAMAT / (KmmcadC12AcylCoAMAT * pfC12AcylCoA) + C12EnoylCoAMAT / (KmmcadC12EnoylCoAMAT * pfC12EnoylCoA) + C14AcylCoAMAT / (KmmcadC14AcylCoAMAT * pfC14AcylCoA) + C14EnoylCoAMAT / (KmmcadC14EnoylCoAMAT * pfC14EnoylCoA) + C16AcylCoAMAT / (KmmcadC16AcylCoAMAT * pfC16AcylCoA) + C16EnoylCoAMAT / (KmmcadC16EnoylCoAMAT * pfC16EnoylCoA) + C4AcylCoAMAT / (KmmcadC4AcylCoAMAT * pfC4AcylCoA) + C4EnoylCoAMAT / (KmmcadC4EnoylCoAMAT * pfC4EnoylCoA) + C6AcylCoAMAT / (KmmcadC6AcylCoAMAT * pfC6AcylCoA) + C6EnoylCoAMAT / (KmmcadC6EnoylCoAMAT * pfC6EnoylCoA) + C8AcylCoAMAT / (KmmcadC8AcylCoAMAT * pfC8AcylCoA) + C8EnoylCoAMAT / (KmmcadC8EnoylCoAMAT * pfC8EnoylCoA)))
vmcadC8 C8AcylCoAMAT = C8EnoylCoAMAT

sfmcadC8 * Vmcad * (ETFoxVSred * ETFtMAT * C8AcylCoAMAT / ((1 + ETFoxVSred) * KmmcadC8AcylCoAMAT * KmmcadETFox * pfC8AcylCoA) - ETFtMAT * C8EnoylCoAMAT / ((1 + ETFoxVSred) * KeqmcadC8 * KmmcadC8AcylCoAMAT * KmmcadETFox * pfC8EnoylCoA)) / ((1 + ETFoxVSred * ETFtMAT / ((1 + ETFoxVSred) * KmmcadETFox) + ETFtMAT / ((1 + ETFoxVSred) * KmmcadETFred)) * (1 + C10AcylCoAMAT / (KmmcadC10AcylCoAMAT * pfC10AcylCoA) + C10EnoylCoAMAT / (KmmcadC10EnoylCoAMAT * pfC10EnoylCoA) + C12AcylCoAMAT / (KmmcadC12AcylCoAMAT * pfC12AcylCoA) + C12EnoylCoAMAT / (KmmcadC12EnoylCoAMAT * pfC12EnoylCoA) + C14AcylCoAMAT / (KmmcadC14AcylCoAMAT * pfC14AcylCoA) + C14EnoylCoAMAT / (KmmcadC14EnoylCoAMAT * pfC14EnoylCoA) + C16AcylCoAMAT / (KmmcadC16AcylCoAMAT * pfC16AcylCoA) + C16EnoylCoAMAT / (KmmcadC16EnoylCoAMAT * pfC16EnoylCoA) + C4AcylCoAMAT / (KmmcadC4AcylCoAMAT * pfC4AcylCoA) + C4EnoylCoAMAT / (KmmcadC4EnoylCoAMAT * pfC4EnoylCoA) + C6AcylCoAMAT / (KmmcadC6AcylCoAMAT * pfC6AcylCoA) + C6EnoylCoAMAT / (KmmcadC6EnoylCoAMAT * pfC6EnoylCoA) + C8AcylCoAMAT / (KmmcadC8AcylCoAMAT * pfC8AcylCoA) + C8EnoylCoAMAT / (KmmcadC8EnoylCoAMAT * pfC8EnoylCoA)))
vmckatC10 C10KetoacylCoAMAT = C8AcylCoAMAT

sfmckatC10 * Vmckat * (-(C2AcylCoAMAT * C8AcylCoAMAT / (KeqmckatC10 * KmmckatAcetylCoAMAT * KmmckatC10KetoacylCoAMAT * pfC2AcylCoA * pfC8AcylCoA)) + C10KetoacylCoAMAT * CoAMAT / (KmmckatC10KetoacylCoAMAT * pfC10KetoacylCoA * pfC2AcylCoA)) / ((1 + C2AcylCoAMAT / (KmmckatC2AcylCoAMAT * pfC2AcylCoA) + C10AcylCoAMAT / (KmmckatC10AcylCoAMAT * pfC10AcylCoA) + C10KetoacylCoAMAT / (KmmckatC10KetoacylCoAMAT * pfC10KetoacylCoA) + C12AcylCoAMAT / (KmmckatC12AcylCoAMAT * pfC12AcylCoA) + C12KetoacylCoAMAT / (KmmckatC12KetoacylCoAMAT * pfC12KetoacylCoA) + C14AcylCoAMAT / (KmmckatC14AcylCoAMAT * pfC14AcylCoA) + C14KetoacylCoAMAT / (KmmckatC14KetoacylCoAMAT * pfC14KetoacylCoA) + C16KetoacylCoAMAT / (KmmckatC16KetoacylCoAMAT * pfC16KetoacylCoA) + C4AcylCoAMAT / (KmmckatC4AcylCoAMAT * pfC4AcylCoA) + C4KetoacylCoAMAT / (KmmckatC4KetoacylCoAMAT * pfC4KetoacylCoA) + C6AcylCoAMAT / (KmmckatC6AcylCoAMAT * pfC6AcylCoA) + C6KetoacylCoAMAT / (KmmckatC6KetoacylCoAMAT * pfC6KetoacylCoA) + C8AcylCoAMAT / (KmmckatC8AcylCoAMAT * pfC8AcylCoA) + C8KetoacylCoAMAT / (KmmckatC8KetoacylCoAMAT * pfC8KetoacylCoA)) * (1 + C2AcylCoAMAT / (KmmckatAcetylCoAMAT * KmmckatC10CoAMAT) + CoAMAT / pfC2AcylCoA))
vmckatC12 C12KetoacylCoAMAT = C10AcylCoAMAT

sfmckatC12 * Vmckat * (-(C2AcylCoAMAT * C10AcylCoAMAT / (KeqmckatC12 * KmmckatAcetylCoAMAT * KmmckatC12KetoacylCoAMAT * pfC10AcylCoA * pfC2AcylCoA)) + C12KetoacylCoAMAT * CoAMAT / (KmmckatC12KetoacylCoAMAT * pfC12KetoacylCoA * pfC2AcylCoA)) / ((1 + C2AcylCoAMAT / (KmmckatC2AcylCoAMAT * pfC2AcylCoA) + C10AcylCoAMAT / (KmmckatC10AcylCoAMAT * pfC10AcylCoA) + C10KetoacylCoAMAT / (KmmckatC10KetoacylCoAMAT * pfC10KetoacylCoA) + C12AcylCoAMAT / (KmmckatC12AcylCoAMAT * pfC12AcylCoA) + C12KetoacylCoAMAT / (KmmckatC12KetoacylCoAMAT * pfC12KetoacylCoA) + C14AcylCoAMAT / (KmmckatC14AcylCoAMAT * pfC14AcylCoA) + C14KetoacylCoAMAT / (KmmckatC14KetoacylCoAMAT * pfC14KetoacylCoA) + C16KetoacylCoAMAT / (KmmckatC16KetoacylCoAMAT * pfC16KetoacylCoA) + C4AcylCoAMAT / (KmmckatC4AcylCoAMAT * pfC4AcylCoA) + C4KetoacylCoAMAT / (KmmckatC4KetoacylCoAMAT * pfC4KetoacylCoA) + C6AcylCoAMAT / (KmmckatC6AcylCoAMAT * pfC6AcylCoA) + C6KetoacylCoAMAT / (KmmckatC6KetoacylCoAMAT * pfC6KetoacylCoA) + C8AcylCoAMAT / (KmmckatC8AcylCoAMAT * pfC8AcylCoA) + C8KetoacylCoAMAT / (KmmckatC8KetoacylCoAMAT * pfC8KetoacylCoA)) * (1 + C2AcylCoAMAT / (KmmckatAcetylCoAMAT * KmmckatC12CoAMAT) + CoAMAT / pfC2AcylCoA))
vmckatC14 C14KetoacylCoAMAT = C12AcylCoAMAT

sfmckatC14 * Vmckat * (-(C2AcylCoAMAT * C12AcylCoAMAT / (KeqmckatC14 * KmmckatAcetylCoAMAT * KmmckatC14KetoacylCoAMAT * pfC12AcylCoA * pfC2AcylCoA)) + C14KetoacylCoAMAT * CoAMAT / (KmmckatC14KetoacylCoAMAT * pfC14KetoacylCoA * pfC2AcylCoA)) / ((1 + C2AcylCoAMAT / (KmmckatC2AcylCoAMAT * pfC2AcylCoA) + C10AcylCoAMAT / (KmmckatC10AcylCoAMAT * pfC10AcylCoA) + C10KetoacylCoAMAT / (KmmckatC10KetoacylCoAMAT * pfC10KetoacylCoA) + C12AcylCoAMAT / (KmmckatC12AcylCoAMAT * pfC12AcylCoA) + C12KetoacylCoAMAT / (KmmckatC12KetoacylCoAMAT * pfC12KetoacylCoA) + C14AcylCoAMAT / (KmmckatC14AcylCoAMAT * pfC14AcylCoA) + C14KetoacylCoAMAT / (KmmckatC14KetoacylCoAMAT * pfC14KetoacylCoA) + C16KetoacylCoAMAT / (KmmckatC16KetoacylCoAMAT * pfC16KetoacylCoA) + C4AcylCoAMAT / (KmmckatC4AcylCoAMAT * pfC4AcylCoA) + C4KetoacylCoAMAT / (KmmckatC4KetoacylCoAMAT * pfC4KetoacylCoA) + C6AcylCoAMAT / (KmmckatC6AcylCoAMAT * pfC6AcylCoA) + C6KetoacylCoAMAT / (KmmckatC6KetoacylCoAMAT * pfC6KetoacylCoA) + C8AcylCoAMAT / (KmmckatC8AcylCoAMAT * pfC8AcylCoA) + C8KetoacylCoAMAT / (KmmckatC8KetoacylCoAMAT * pfC8KetoacylCoA)) * (1 + C2AcylCoAMAT / (KmmckatAcetylCoAMAT * KmmckatC14CoAMAT) + CoAMAT / pfC2AcylCoA))
vmckatC16 C16KetoacylCoAMAT = C14AcylCoAMAT

sfmckatC16 * Vmckat * (-(C2AcylCoAMAT * C14AcylCoAMAT / (KeqmckatC16 * KmmckatAcetylCoAMAT * KmmckatC16KetoacylCoAMAT * pfC14AcylCoA * pfC2AcylCoA)) + C16KetoacylCoAMAT * CoAMAT / (KmmckatC16KetoacylCoAMAT * pfC16KetoacylCoA * pfC2AcylCoA)) / ((1 + C2AcylCoAMAT / (KmmckatC2AcylCoAMAT * pfC2AcylCoA) + C10AcylCoAMAT / (KmmckatC10AcylCoAMAT * pfC10AcylCoA) + C10KetoacylCoAMAT / (KmmckatC10KetoacylCoAMAT * pfC10KetoacylCoA) + C12AcylCoAMAT / (KmmckatC12AcylCoAMAT * pfC12AcylCoA) + C12KetoacylCoAMAT / (KmmckatC12KetoacylCoAMAT * pfC12KetoacylCoA) + C14AcylCoAMAT / (KmmckatC14AcylCoAMAT * pfC14AcylCoA) + C14KetoacylCoAMAT / (KmmckatC14KetoacylCoAMAT * pfC14KetoacylCoA) + C16KetoacylCoAMAT / (KmmckatC16KetoacylCoAMAT * pfC16KetoacylCoA) + C4AcylCoAMAT / (KmmckatC4AcylCoAMAT * pfC4AcylCoA) + C4KetoacylCoAMAT / (KmmckatC4KetoacylCoAMAT * pfC4KetoacylCoA) + C6AcylCoAMAT / (KmmckatC6AcylCoAMAT * pfC6AcylCoA) + C6KetoacylCoAMAT / (KmmckatC6KetoacylCoAMAT * pfC6KetoacylCoA) + C8AcylCoAMAT / (KmmckatC8AcylCoAMAT * pfC8AcylCoA) + C8KetoacylCoAMAT / (KmmckatC8KetoacylCoAMAT * pfC8KetoacylCoA)) * (1 + C2AcylCoAMAT / (KmmckatAcetylCoAMAT * KmmckatC16CoAMAT) + CoAMAT / pfC2AcylCoA))
vmckatC4 C4KetoacylCoAMAT = ∅

sfmckatC4 * Vmckat * (-(pow(C2AcylCoAMAT, 2) / (KeqmckatC4 * KmmckatAcetylCoAMAT * KmmckatC4KetoacylCoAMAT * pow(pfC2AcylCoA, 2))) + C4KetoacylCoAMAT * CoAMAT / (KmmckatC4KetoacylCoAMAT * pfC2AcylCoA * pfC4KetoacylCoA)) / ((1 + C2AcylCoAMAT / (KmmckatC2AcylCoAMAT * pfC2AcylCoA) + C10AcylCoAMAT / (KmmckatC10AcylCoAMAT * pfC10AcylCoA) + C10KetoacylCoAMAT / (KmmckatC10KetoacylCoAMAT * pfC10KetoacylCoA) + C12AcylCoAMAT / (KmmckatC12AcylCoAMAT * pfC12AcylCoA) + C12KetoacylCoAMAT / (KmmckatC12KetoacylCoAMAT * pfC12KetoacylCoA) + C14AcylCoAMAT / (KmmckatC14AcylCoAMAT * pfC14AcylCoA) + C14KetoacylCoAMAT / (KmmckatC14KetoacylCoAMAT * pfC14KetoacylCoA) + C16KetoacylCoAMAT / (KmmckatC16KetoacylCoAMAT * pfC16KetoacylCoA) + C4AcylCoAMAT / (KmmckatC4AcylCoAMAT * pfC4AcylCoA) + C4KetoacylCoAMAT / (KmmckatC4KetoacylCoAMAT * pfC4KetoacylCoA) + C6AcylCoAMAT / (KmmckatC6AcylCoAMAT * pfC6AcylCoA) + C6KetoacylCoAMAT / (KmmckatC6KetoacylCoAMAT * pfC6KetoacylCoA) + C8AcylCoAMAT / (KmmckatC8AcylCoAMAT * pfC8AcylCoA) + C8KetoacylCoAMAT / (KmmckatC8KetoacylCoAMAT * pfC8KetoacylCoA)) * (1 + C2AcylCoAMAT / (KmmckatAcetylCoAMAT * KmmckatC4CoAMAT) + CoAMAT / pfC2AcylCoA))
vmckatC6 C6KetoacylCoAMAT = C4AcylCoAMAT

sfmckatC6 * Vmckat * (-(C2AcylCoAMAT * C4AcylCoAMAT / (KeqmckatC6 * KmmckatAcetylCoAMAT * KmmckatC6KetoacylCoAMAT * pfC2AcylCoA * pfC4AcylCoA)) + C6KetoacylCoAMAT * CoAMAT / (